Peptidoglycan biosynthesis in Hydrogenobaculum sp. (strain Y04AAS1)

Class: Cell wall biogenesis

Member: Phospho-N-acetylmuramoyl-pentapeptide-transferase, gene mraY (HY04AAS1_1185), UniProt B4U9Q9, EC 2.7.8.13
  UDP-N-acetyl-alpha-D-muramoyl-L-alanyl-gamma-D-glutamyl-meso-2,6-diaminopimeloyl-D-alanyl-D-alanine + di-trans,octa-cis-undecaprenyl phosphate = di-trans,octa-cis-undecaprenyl diphospho-N-acetyl-alpha-D-muramoyl-L-alanyl-D-glutamyl-meso-2,6-diaminopimeloyl-D-alanyl-D-alanine + UMP [RHEA:28386]
  Cofactors: Mg(2+)
  Location: Cell inner membrane; Multi-pass membrane protein
  Evidence for the pathway: by sequence model
Member: UDP-N-acetylmuramate--L-alanine ligase, gene murC (HY04AAS1_0587), UniProt B4U813, EC 6.3.2.8
  UDP-N-acetyl-alpha-D-muramate + L-alanine + ATP = UDP-N-acetyl-alpha-D-muramoyl-L-alanine + ADP + phosphate + H(+) [RHEA:23372]
  Location: Cytoplasm
  Function: Cell wall formation.
  Evidence for the pathway: by sequence model
Member: UDP-N-acetylmuramoylalanine--D-glutamate ligase, gene murD (HY04AAS1_1516), UniProt B4U609, EC 6.3.2.9
  UDP-N-acetyl-alpha-D-muramoyl-L-alanine + D-glutamate + ATP = UDP-N-acetyl-alpha-D-muramoyl-L-alanyl-D-glutamate + ADP + phosphate + H(+) [RHEA:16429]
  Location: Cytoplasm
  Evidence for the pathway: by sequence model
Member: Glutamate racemase, gene murI (HY04AAS1_1296), UniProt B4UA20, EC 5.1.1.3
  L-glutamate = D-glutamate [RHEA:12813]
  Function: Provides the (R)-glutamate required for cell wall biosynthesis.
  Evidence for the pathway: by sequence model
